Drug: Pyrilamine maleate (USP)
KEGG drug D05660
Also called: Pymafed (TN)

Properties:
* Formula: C17H23N3O. C4H4O4
* Exact mass: 401.1951
* Mol weight: 401.46

Efficacy:
* Antiallergic, H1 receptor antagonist

Targets:
* HRH1

Pathways of the targets:
* Calcium signaling pathway (hsa04020)
* Neuroactive ligand-receptor interaction (hsa04080)

Interactions:
* Drug interaction

Class:
* Anti-allergic agent
* DG01557  Histamine receptor antagonist
* DG01482  Histamine receptor H1 antagonist

Classification:
* Anatomical Therapeutic Chemical (ATC) classification > D DERMATOLOGICALS > D04 ANTIPRURITICS, INCL. ANTIHISTAMINES, ANESTHETICS, ETC. > D04A ANTIPRURITICS, INCL. ANTIHISTAMINES, ANESTHETICS, ETC. > D04AA Antihistamines for topical use > D04AA02 Mepyramine
* Anatomical Therapeutic Chemical (ATC) classification > R RESPIRATORY SYSTEM > R06 ANTIHISTAMINES FOR SYSTEMIC USE > R06A ANTIHISTAMINES FOR SYSTEMIC USE > R06AC Substituted ethylene diamines > R06AC01 Mepyramine
* Drug groups > Anti-allergic agent > DG01557  Histamine receptor antagonist > DG01482  Histamine receptor H1 antagonist > DG00382  Mepyramine
* Target-based classification of drugs > G Protein-coupled receptors > Rhodopsin family > Histamine > HRH1

Comment:
* Pyrilamine is called Mepyramine in INN.
* Phenbenzamine derivative
* ATC code: D04AA02 R06AC01
* Chemical structure group: DG00382

Cross-references:
* CAS: 59-33-6
* PubChem: 47207321
* LigandBox: D05660
* J-GLOBAL: J388.812F
